Organism: Homo sapiens
Location: Membrane; Multi-pass membrane protein
General function: Involved in inward rectifier potassium channel activity
Specific function: This potassium channel may be involved in the regulation of insulin secretion by glucose and/or neurotransmitters acting through G-protein-coupled receptors. Inward rectifier potassium channels are characterized by a greater tendency to allow potassium to flow into the cell rather than out of it. Their voltage dependence is regulated by the concentration of extracellular potassium; as external potassium is raised, the voltage range of the channel opening shifts to more positive voltages. The inward rectification is mainly due to the blockage of outward current by internal magnesium
Domains: IRK (PF01007)

## Associated metabolites
Magnesium; Trifluoroacetic acid (PMID 15175324, 16243998); Ethanol (PMID 19342616, 24145411)

## Gene Ontology
Component: membrane; cell part
Function: ion transmembrane transporter activity; g-protein activated inward rectifier potassium channel activity; inward rectifier potassium channel activity; voltage-gated potassium channel activity; potassium channel activity; cation channel activity; ion channel activity; substrate-specific transmembrane transporter activity; transmembrane transporter activity; transporter activity
Process: cation transport; ion transport; transport; monovalent inorganic cation transport; potassium ion transport; establishment of localization

## References
PMID 15489334, PMID 10659995, PMID 7592809, PMID 7796919, PMID 7729621

Protein: G protein-activated inward rectifier potassium channel 2 (gene KCNJ6, UniProt P48051, HMDBP08744, locus 21q22.1|21q22.1); also called BIR1, GIRK-2, Inward rectifier K(+) channel Kir3.2, KATP-2, Potassium channel, inwardly rectifying subfamily J member 6